MNXR117625: RXN-12548.c

Reaction: all-trans-retinol + a cellular-retinol-binding protein = an all-trans retinol-[cellular-retinol-binding-protein]
Not balanced or not checked.
Compounds:
- all-trans-retinol (MNXM1363773; chebi:17336), C20H30O, charge 0, SMILES CC1=C(/C=C/C(C)=C/C=C/C(C)=C/CO)C(C)(C)CCC1
- a cellular-retinol-binding protein (MNXM7159; metacycM:Cellular-Retinol-Binding-Proteins)
- an all-trans retinol-[cellular-retinol-binding-protein] (MNXM7208; metacycM:CRPB-all-trans-Retinol), C20H30O*, charge 0, SMILES [*]~OC/C=C(C)/C=C/C=C(C)/C=C/C1=C(C)CCCC1(C)C

The same reaction in each source database:
- MetaCyc RXN-12548: all-trans-retinol + a cellular-retinol-binding protein => an all-trans retinol-[cellular-retinol-binding-protein]
- ModelSEED rxn22990 (RXN-12548.c): Retinol + Cellular-Retinol-Binding-Proteins = CRPB-all-trans-Retinol
